Pathway: GMP biosynthesis
Organism: Streptococcus pyogenes serotype M12 (strain MGAS9429)

Class: Purine metabolism

Sub-pathway: GMP from XMP (L-Gln route)
Step 1 of 1: GMP synthase [glutamine-hydrolyzing], gene guaA (MGAS9429_Spy1021), UniProt Q1JLL1, EC 6.3.5.2
  XMP + L-glutamine + ATP + H2O = GMP + L-glutamate + AMP + diphosphate + 2 H(+) [RHEA:11680]
  Function: Catalyzes the synthesis of GMP from XMP.
  Evidence for the pathway: by sequence model
